Ortholog: MFS transporter, PP family, alpha-ketoglutarate permease
KEGG ortholog K28830
Symbol: csbX

Genes in model organisms:
* Bacillus subtilis subsp. subtilis 168: csbX
